Type: protein
Organism: Homo sapiens

Targets:
- [this protein] up-regulates the activity of AP-1 complex (complex) by relocalization. PMID 23247405
- [this protein] up-regulates the activity of AP-3 complex (complex) by relocalization. PMID 23247405
- [this protein] up-regulates the activity of BLOC-2 (complex) by relocalization. PMID 23247405
- [this protein] up-regulates the activity of Neuronal AP-3 (complex) by relocalization. PMID 23247405

Regulator: RAB38
Identifier: P57729
Protein name: Ras-related protein Rab-38